CUBN (Homo sapiens): relations recorded in Recon X
These relations were computed from reaction records, so a cited paper may support only one of the underlying steps.

CUBN controls transport of the chemical cobamamide.
CUBN is in a complex with AMN [PMID 14576052, 14681455, 30523278]; CBLIF [PMID 14576052].